Curated chemical-gene interactions, Comparative Toxicogenomics Database
Organism: Rattus norvegicus

Interactions in context:
- the compound binds to and results in decreased activity of HTR2A protein (PMID 18930597)
- [the compound binds to and results in decreased activity of HTR2A protein] which results in decreased susceptibility to Vincristine (PMID 18930597)
- [the compound binds to and results in decreased activity of HTR2A protein] which results in decreased susceptibility to Zalcitabine (PMID 17888573)

Compound: alpha-phenyl-1-(2-phenylethyl)-4-piperidinemethanol (MeSH C066169)
